Reaction: UDP + alpha-D-Gal-(1->4)-beta-D-Gal-(1<->1')-Cer(d18:1(4E)) = UDP-alpha-D-galactose + a cerebroside
Not balanced or not checked.

The same reaction in each source database:
- ModelSEED: UDP-galactose + Cerebroside = UDP + Digalactosylceramide

Names: R04016; rxn790_v
EC numbers: 2.4.1.-
Source identifiers: ModelSEED rxn02820, ModelSEED rxn33694
MetaNetX MNXR134404
